An Insight on Multicentric Signaling of Angiotensin II in Cardiovascular system: A Recent Update
An Insight on Multicentric Signaling of Angiotensin II in Cardiovascular system: A Recent Update. Kanika Verma, et al. Front Pharmacol. 2021;12:734917. PMC8417791, F1

Schematic representation of Ang II peptides and receptors in RAS signalling pathway AT1 R, Angiotensin II Type 1 Receptor; AT2 R, Angiotensin II Type 2 Receptor; ANG II, angiotensin II; Ang-(1–7), Angiotensin-(1–7); Ang-(1–9), Angiotensin-(1–9); ACE2, Angiotensin-converting Enzyme 2; Mas R, Mitochondrial assembly protein Receptor.

Possible Homo sapiens genes, matched automatically to the figure's text: ACE, ACE2, AR
Possible Mus musculus genes, matched automatically to the figure's text: Ace, Ace2, Ar
